MNXR121716: reaction in the MetaNetX namespace

Reaction: N(6)-(dimethylallyl)adenosine 5'-diphosphate + a reduced flavin + O2 = 9-ribosyl-trans-zeatin 5'-diphosphate + an oxidized flavin + H2O
Not balanced or not checked.
Compounds:
- N(6)-(dimethylallyl)adenosine 5'-diphosphate (MNXM2845; chebi:73533), C15H20N5O10P2, charge -3, SMILES CC(C)=CCNC1=NC=NC2=C1N=CN2[C@@H]1O[C@H](COP(=O)([O-])OP(=O)([O-])[O-])[C@@H](O)[C@H]1O
- a reduced flavin (MNXM728238; chebi:62787), C12H11N4O2*, charge 0, SMILES [*]N1C2=CC(C)=C(C)C=C2NC2=C1NC(=O)NC2=O
- O2 (MNXM735438; chebi:15379), O2, charge 0, SMILES O=O
- 9-ribosyl-trans-zeatin 5'-diphosphate (MNXM3721; chebi:87950), C15H20N5O11P2, charge -3, SMILES C/C(=C\CNC1=NC=NC2=C1N=CN2[C@@H]1O[C@H](COP(=O)([O-])OP(=O)([O-])[O-])[C@@H](O)[C@H]1O)CO
- an oxidized flavin (MNXM729100; chebi:60531), C12H8N4O2*, charge -1, SMILES [*]N1C2=CC(C)=C(C)C=C2N=C2C(=O)[N-]C(=O)N=C21
- H2O (WATER; mnx:WATER), H2O, charge 0, SMILES [H]O[H]
EC numbers: 1.14.14

The same reaction in each source database:
- MetaCyc RXN-4306: N6-(Delta2-isopentenyl)-adenosine 5'-diphosphate + dioxygen + a reduced [NADPH-hemoprotein reductase] => trans-zeatin riboside diphosphate + an oxidized [NADPH-hemoprotein reductase] + H2O
